Epirubicin
Mus musculus, Comparative Toxicogenomics Database, MeSH D015251

Epirubicin results in increased expression of mRNA:
- Il2, Il6, Tnf (PMID 26646421)
- Ccn2 (PMID 22712078)

Epirubicin results in increased expression of protein:
- Il2, Tnf (PMID 29505745)
- Bax (PMID 26646421)

Epirubicin results in increased cleavage of protein:
- Casp3, Parp1 (PMID 26646421)

Epirubicin results in decreased phosphorylation of protein:
- Akt1 (PMID 26646421)

Epirubicin results in decreased expression of protein:
- Bcl2 (PMID 26646421)

Epirubicin results in decreased activity of protein:
- Cat (PMID 26646421)

Interactions in context:
- paeonol inhibits the reaction [Epirubicin results in decreased phosphorylation of AKT1 protein] (PMID 26646421)
- paeonol inhibits the reaction [Epirubicin results in increased expression of BAX protein] (PMID 26646421, 29505745)
- paeonol inhibits the reaction [Epirubicin results in decreased expression of BCL2 protein] (PMID 26646421, 29505745)
- CASP1 results in increased susceptibility to Epirubicin (PMID 9491796)
- paeonol inhibits the reaction [Epirubicin results in increased cleavage of CASP3 protein] (PMID 26646421, 29505745)
- paeonol inhibits the reaction [Epirubicin results in decreased activity of CAT protein] (PMID 26646421)
- Lovastatin inhibits the reaction [Epirubicin results in increased expression of CCN2 mRNA] (PMID 22712078)
- paeonol inhibits the reaction [Epirubicin results in increased expression of IL2 mRNA] (PMID 26646421, 29505745)
- paeonol inhibits the reaction [Epirubicin results in increased expression of IL2 protein] (PMID 29505745)
- paeonol inhibits the reaction [Epirubicin results in increased expression of IL6 mRNA] (PMID 26646421)
- paeonol inhibits the reaction [Epirubicin results in increased cleavage of PARP1 protein] (PMID 26646421)
- paeonol inhibits the reaction [Epirubicin results in increased expression of TNF mRNA] (PMID 26646421, 29505745)
- paeonol inhibits the reaction [Epirubicin results in increased expression of TNF protein] (PMID 29505745)

Effects on cell and tissue processes:
- [Epirubicin co-treated with Medroxyprogesterone Acetate] results in increased apoptotic DNA fragmentation, in Mammary Glands, Animal, Cell Line, Tumor (PMID 11872957)
- Epirubicin results in increased apoptotic process, in Heart, Myocytes, Cardiac (PMID 29505745)
- paeonol inhibits the reaction [Epirubicin results in increased apoptotic process], in Heart, Myocytes, Cardiac (PMID 29505745)
- Epirubicin results in increased autophagy, in Mammary Glands, Animal, Cell Line, Tumor (PMID 11872957)
- Epirubicin analog results in increased cell death, in Colon, Cell Line, Tumor (PMID 26335193)
- Epirubicin results in increased cell death, in Hepatocytes, Cells, Cultured (PMID 26646421)
- Epirubicin results in increased cell death, in Myocytes, Cardiac, Cell Line (PMID 29505745)
- paeonol inhibits the reaction [Epirubicin results in increased cell death], in Hepatocytes, Cells, Cultured (PMID 26646421)
- paeonol inhibits the reaction [Epirubicin results in increased cell death], in Myocytes, Cardiac, Cell Line (PMID 29505745)
- Epirubicin results in decreased glutathione biosynthetic process, in Liver (PMID 26646421)
- paeonol inhibits the reaction [Epirubicin results in decreased glutathione biosynthetic process], in Liver (PMID 26646421)
- Epirubicin inhibits the reaction [oligomycin A results in increased negative regulation of ATP biosynthetic process], in Myocytes, Cardiac, Cell Line (PMID 28942281)
- Epirubicin inhibits the reaction [Oxygen deficiency results in increased negative regulation of ATP biosynthetic process], in Myocytes, Cardiac, Cell Line (PMID 28942281)
- Epirubicin results in decreased positive regulation of mitochondrial membrane potential, in Myocytes, Cardiac, Cell Line (PMID 28942281)
- Epirubicin results in increased reactive oxygen species biosynthetic process, in Liver (PMID 26646421)
- paeonol inhibits the reaction [Epirubicin results in increased reactive oxygen species biosynthetic process], in Liver (PMID 26646421)
- Epirubicin results in decreased superoxide dismutase activity, in Liver (PMID 26646421)
- paeonol inhibits the reaction [Epirubicin results in decreased superoxide dismutase activity], in Liver (PMID 26646421)
